Organism: Brucella abortus (strain 2308)

Sub-pathway: isopentenyl diphosphate from 1-deoxy-D-xylulose 5-phosphate
Step 2 of 6: Bifunctional enzyme IspD/IspF, gene ispDF (BAB1_1143), UniProt Q2YPW1, EC 2.7.7.60, 4.6.1.12
  2-C-methyl-D-erythritol 4-phosphate + CTP + H(+) = 4-CDP-2-C-methyl-D-erythritol + diphosphate [RHEA:13429]
  4-CDP-2-C-methyl-D-erythritol 2-phosphate = 2-C-methyl-D-erythritol 2,4-cyclic diphosphate + CMP [RHEA:23864]
  Cofactors: a divalent metal cation
  Function: Bifunctional enzyme that catalyzes the formation of 4-diphosphocytidyl-2-C-methyl-D-erythritol from CTP and 2-C-methyl-D-erythritol 4-phosphate (MEP) (IspD), and catalyzes the conversion of 4-diphosphocytidyl-2-C-methyl-D-erythritol 2-phosphate (CDP-ME2P) to 2-C-methyl-D-erythritol 2,4-cyclodiphosphate (ME-CPP) with a corresponding release of cytidine 5-monophosphate (CMP) (IspF).
  Evidence for the pathway: by sequence model
Step 3 of 6: 4-diphosphocytidyl-2-C-methyl-D-erythritol kinase, gene ispE (BAB1_0423), UniProt Q2YMB5, EC 2.7.1.148
  4-CDP-2-C-methyl-D-erythritol + ATP = 4-CDP-2-C-methyl-D-erythritol 2-phosphate + ADP + H(+) [RHEA:18437]
  Function: Catalyzes the phosphorylation of the position 2 hydroxy group of 4-diphosphocytidyl-2C-methyl-D-erythritol.
  Evidence for the pathway: by sequence model
Step 4 of 6: Bifunctional enzyme IspD/IspF, gene ispDF (BAB1_1143), UniProt Q2YPW1, EC 2.7.7.60, 4.6.1.12
  2-C-methyl-D-erythritol 4-phosphate + CTP + H(+) = 4-CDP-2-C-methyl-D-erythritol + diphosphate [RHEA:13429]
  4-CDP-2-C-methyl-D-erythritol 2-phosphate = 2-C-methyl-D-erythritol 2,4-cyclic diphosphate + CMP [RHEA:23864]
  Cofactors: a divalent metal cation
  Evidence for the pathway: by sequence model
Step 5 of 6: 4-hydroxy-3-methylbut-2-en-1-yl diphosphate synthase (flavodoxin), gene ispG (BAB1_1788), UniProt Q2YLG4, EC 1.17.7.3
  (2E)-4-hydroxy-3-methylbut-2-enyl diphosphate + oxidized [flavodoxin] + H2O + 2 H(+) = 2-C-methyl-D-erythritol 2,4-cyclic diphosphate + reduced [flavodoxin] [RHEA:43604]
  Cofactors: [4Fe-4S] cluster
  Function: Converts 2C-methyl-D-erythritol 2,4-cyclodiphosphate (ME-2,4cPP) into 1-hydroxy-2-methyl-2-(E)-butenyl 4-diphosphate.
  Evidence for the pathway: by sequence model

Pathway: isopentenyl diphosphate biosynthesis via DXP pathway (isoprenoid biosynthesis) in Brucella abortus (strain 2308).
